a 7(1),7(1)-dihydroxybacteriochlorophyllide d (cpd37962) in ModelSEED biochemistry

formula C31H27MgN4O6R2, charge -1; SMILES *CC1=C(C(O)O)C2=[N+]3C1=Cc1c(*)c4c5[n]1[Mg-2]31[n]3c(c(C)c(C(C)O)c3=C2)=CC2=[N+]1C(=C5CC4=O)[C@@H](CCC(=O)[O-])[C@@H]2C

Synonyms: 7,7-dihydroxybacteriochlorophyllide d(1-)

ChEBI 139242

Formed in:
- H2O + S-Adenosyl-L-methionine + a 7(1)-hydroxybacteriochlorophyllide d <=> L-Methionine + H+ + 5'-Deoxyadenosine + a 7(1),7(1)-dihydroxybacteriochlorophyllide d (rxn53973)
Consumed in:
- a 7(1),7(1)-dihydroxybacteriochlorophyllide d <=> H2O + a bacteriochlorophyllide f (rxn53974)